daidzein
Danio rerio, Comparative Toxicogenomics Database, MeSH C004742

Interactions in context:
- daidzein binds to and results in increased activity of ESR1 protein (PMID 33049310)
- daidzein binds to and results in increased activity of ESR2A protein (PMID 33049310)
- daidzein binds to and results in increased activity of ESR2B protein (PMID 33049310)
